An enzyme

Reaction
* Hydrolysis of (1->4)-beta-D-mannosidic linkages in (1->4)-beta-D-mannans, to remove successive mannobiose residues from the non-reducing chain ends

The enzyme described above: mannan 1,4-mannobiosidase
EC 3.2.1.100
Class: Hydrolases > Glycosylases > Glycosidases, i.e. enzymes that hydrolyse O- and S-glycosyl compounds
Systematic name: 4-beta-D-mannan mannobiohydrolase
Also called: 1,4-beta-D-mannan mannobiohydrolase; exo-beta-mannanase; exo-1,4-beta-mannobiohydrolase

History
* EC 3.2.1.100 created 1983

References
* Araki T and Kitamikado M. Purification and characterization of a novel exo-beta-mannanase from Aeromonas sp. F-25. J Biochem (Tokyo) 91:1181-6 (1982) PMID:7096283
